FKBP1A: pathway-derived functional interactions
Reactome functional interaction network. Organism: Homo sapiens.

FKBP1A acts on [activation] SNCA.
FKBP1A inhibits (-) [inhibition] CALM3, CAV1, EIF4E, EIF4EBP1, NFATC1, NFATC2, NFATC3, PML, PPP3CA, PPP3CB, PPP3R1, RPS6KB1, SMAD2, SMAD3, SMAD7, SMURF1, SMURF2, ZFYVE9.
FKBP1A inhibits (-) and is acted on by [activation, inhibition, shared input] TGFBR2.
FKBP1A inhibits (-) and is acted on by [activation, inhibition] AKT1S1, YWHAB.
FKBP1A inhibits and is inhibited by (-) [inhibition, same complex, shared input] TGFBR1.
FKBP1A is acted on by [activation, shared input] TGFB1, TGFBR3.
FKBP1A is acted on by [activation] LAMTOR1, LAMTOR2, LAMTOR3, LAMTOR4, LAMTOR5, MLST8, MTOR, RHEB, RPTOR, RRAGA, RRAGB, RRAGC, RRAGD, SLC38A9, TGFB2.
FKBP1A is functionally linked, without direction, to [same complex, shared input] ACVRL1, ARHGEF18, CGN, CSNK2B, F11R, PARD3, PARD6A, PRKCZ, RHOA.
FKBP1A is functionally linked, without direction, to [same complex] ACVR1.
FKBP1A is functionally linked, without direction, to [same reaction] PPIA.
FKBP1A is functionally linked, without direction, to [shared input] ACVR2A, ACVR2B, AMH, AMHR2, BMP7, BMPR2, ENG, GDF2, INHBA, TGFB3.
FKBP1A is inhibited by (-) [inhibition] BAMBI.